EC 3.4.11.B9: FrvX (BRENDA)

Protein in Pyrococcus horikoshii: frvX (O59196) [Dura 2005, Russo 2004, Appolaire 2013, Borissenko 2005]
Substrates and products in Pyrococcus horikoshii: Ala-Ala 4-nitroanilide + H2O -> Ala-Ala + 4-nitroaniline (2.9% of the activity with Leu-4-nitroanilide) [Dura 2005]; Ala-Ala-Ala 4-nitroanilide + H2O -> Ala-Ala-Ala + 4-nitroaniline (1.3% of the activity with Leu-4-nitroanilide) [Dura 2005]; Ala-Ala-Phe 4-nitroanilide + H2O -> Ala-Ala-Phe + 4-nitroaniline (1.2% of the activity with Leu-4-nitroanilide) [Dura 2005]; Asn-7-amido-4-methylcoumarin + H2O -> Asn + 7-amino-4-methylcoumarin (0.3% of the activity with Leu-4-nitroanilide) [Dura 2005]; Gln-7-amido-4-methylcoumarin + H2O -> Gln + 7-amino-4-methylcoumarin (2.8% of the activity with Leu-4-nitroanilide) [Dura 2005]; glycyl 4-nitroanilide + H2O -> glycine + 4-nitroaniline (0.3% of the activity with Leu-4-nitroanilide) [Dura 2005]; L-alanyl 4-nitroanilide + H2O -> L-alanine + 4-nitroaniline (14.3% of the activity with Leu-4-nitroanilide) [Dura 2005]; L-arginyl 4-nitroanilide + H2O -> L-arginine + 4-nitroaniline (0.1% of the activity with Leu-4-nitroanilide) [Dura 2005]; L-isoleucyl 4-nitroanilide + H2O -> L-isoleucine + 4-nitroaniline (10.8% of the activity with Leu-4-nitroanilide) [Dura 2005]; L-leucyl 4-nitroanilide + H2O -> L-leucine + 4-nitroaniline [Dura 2005, Russo 2004, Appolaire 2013]; L-lysyl 4-nitroanilide + H2O -> L-lysine + 4-nitroaniline (0.2% of the activity with Leu-4-nitroanilide) [Dura 2005]; L-methionyl 4-nitroanilide + H2O -> L-methionine + 4-nitroaniline (26.3% of the activity with Leu-4-nitroanilide) [Dura 2005]; L-phenylalanyl 4-nitroanilide + H2O -> L-phenylalanine + 4-nitroaniline (0.8% of the activity with Leu-4-nitroanilide) [Dura 2005]; L-prolyl 4-nitroanilide + H2O -> L-proline + 4-nitroaniline (0.9% of the activity with Leu-4-nitroanilide) [Dura 2005]; when assayed with short chromogenic peptides, PhTET2 is active as an aminopeptidase, with a clear preference for leucine as the N-terminal amino acid. The enzyme can cleave moderately long polypeptide substrates of various compositions in a fairly unspecific manner. The hydrolytic mechanism is found to be nonprocessive. The enzyme has neither carboxypeptidase nor endoproteolytic activities, and it is devoid of N-terminal deblocking activity [Dura 2005]; Orn-7-amido-4-methylcoumarin + H2O -> Orn + 7-amino-4-methylcoumarin (0.1% of the activity with Leu-4-nitroanilide) [Dura 2005]; Ser-7-amido-4-methylcoumarin + H2O -> Ser + 7-amino-4-methylcoumarin (12.8% of the activity with Leu-4-nitroanilide) [Dura 2005]; Thr-7-amido-4-methylcoumarin + H2O -> Thr + 7-amino-4-methylcoumarin (6.1% of the activity with Leu-4-nitroanilide) [Dura 2005]
Substrates and products in Pyrococcus horikoshii: Tyr-7-amido-4-methylcoumarin + H2O -> Tyr + 7-amino-4-methylcoumarin (0.9% of the activity with Leu-4-nitroanilide) [Dura 2005]; Val-7-amido-4-methylcoumarin + H2O -> Val + 7-amino-4-methylcoumarin (2.1% of the activity with Leu-4-nitroanilide) [Dura 2005]; Ala-Ala-Phe 4-nitroanilide + H2O -> Ala-Ala-Phe + 4-nitroaniline [Russo 2004]; L-alanyl 4-nitroanilide + H2O -> L-alanine + 4-nitroaniline [Russo 2004]; L-arginyl 4-nitroanilide + H2O -> L-arginine + 4-nitroaniline [Russo 2004]; L-glutamyl 4-nitroanilide + H2O -> L-glutamine + 4-nitroaniline [Russo 2004]; L-lysyl 4-nitroanilide + H2O -> L-lysine + 4-nitroaniline [Russo 2004]; L-methionyl 4-nitroanilide + H2O -> L-methionine + 4-nitroaniline [Russo 2004]; L-prolyl 4-nitroanilide + H2O -> L-proline + 4-nitroaniline [Russo 2004]; L-valyl 4-nitroanilide + H2O -> L-valine + 4-nitroaniline [Russo 2004]; Met-Lys-bradykinin + H2O -> ? (i.e. MKRPPGFSPFR. The dodecamer is more active than the dimer. Km values of the dimer and the dodecamer are identical. The kcat value of the dimer is significantly lower than the one of the dodecamer. Oligomerization allows the TET2 peptidase to better process long polypeptides) [Appolaire 2013]; the catalytic efficiency of the dimer on a long peptide is lower than the one of the dodecamer. The dodecameric form of PhTET2 is more efficient at processing long peptides than the dimeric form. Under extreme physiological temperatures, free TET2 dimers, which are catalytically active against small peptides, can be accumulated in the Pyrococcus cells as precursors of the TET2 complex [Appolaire 2013]; VDLTGNRLTY + H2O -> ? (the dodecamer is more active than the dimer. Km values of the dimer and the dodecamer are identical. The kcat value of the dimer is significantly lower than the one of the dodecamer. Oligomerization allows the TET2 peptidase to better process long polypeptides) [Appolaire 2013]
Metals and ions in Pyrococcus horikoshii: Zn2+ (dinuclear zinc active center) [Russo 2004]
Activators (+) in Pyrococcus horikoshii: Co2+ (activates) [Dura 2005]
Inhibitors (-) in Pyrococcus horikoshii: bestatin [Dura 2005]; EDTA [Dura 2005]; HEPES [Dura 2005]; the enzyme is insensitive to the papain and trypsin inhibitor antipain, to the chymotrypsin inhibitor chymostatin, to the cysteine protease inhibitor E-64, to the serine and cysteine protease inhibitor leupeptin, to the aspartate protease inhibitor pepstatin, and to the serine protease inhibitors Pefabloc SC and aprotinin. Puromycin, an inhibitor of some exopeptidases, has no effect on the activity of PhTET2 [Dura 2005]; phosphoramidon (weak inhibition) [Dura 2005]; amastatin [Borissenko 2005]
KM in Pyrococcus horikoshii: 1 mM for L-leucyl 4-nitroanilide (pH 7.5, 40°C, mutant dodecamer (R217S/R220S/F224S/H248S/I292A)) [Appolaire 2013]; 1.1 mM for L-leucyl 4-nitroanilide (pH 7.5, 40°C, mutant dimer (R217S/R220S/F224S/H248S/I292A)) [Appolaire 2013]; 1.5 mM for Met-Lys-bradykinin (pH 7.5, 40°C, mutant dimer (R217S/R220S/F224S/H248S/I292A)) [Appolaire 2013]; 1.9 mM for Met-Lys-bradykinin (pH 7.5, 40°C, mutant dodecamer (R217S/R220S/F224S/H248S/I292A)) [Appolaire 2013]
kcat in Pyrococcus horikoshii: 1.5 s-1 for Met-Lys-bradykinin (pH 7.5, 40°C, mutant dimer (R217S/R220S/F224S/H248S/I292A)) [Appolaire 2013]; 144.5 s-1 for Met-Lys-bradykinin (pH 7.5, 40°C, mutant dodecamer (R217S/R220S/F224S/H248S/I292A)) [Appolaire 2013]; 421.5 s-1 for L-leucyl 4-nitroanilide (pH 7.5, 40°C, mutant dimer (R217S/R220S/F224S/H248S/I292A)) [Appolaire 2013]; 511 s-1 for L-leucyl 4-nitroanilide (pH 7.5, 40°C, mutant dodecamer (R217S/R220S/F224S/H248S/I292A)) [Appolaire 2013]
kcat/KM in Pyrococcus horikoshii: 0.55 mM-1 s-1 for Met-Lys-bradykinin (pH 7.5, 40°C, mutant dimer (R217S/R220S/F224S/H248S/I292A)) [Appolaire 2013]; 76.05 mM-1 s-1 for Met-Lys-bradykinin (pH 7.5, 40°C, mutant dodecamer (R217S/R220S/F224S/H248S/I292A)) [Appolaire 2013]; 383.2 mM-1 s-1 for L-leucyl 4-nitroanilide (pH 7.5, 40°C, mutant dimer (R217S/R220S/F224S/H248S/I292A)) [Appolaire 2013]; 511 mM-1 s-1 for L-leucyl 4-nitroanilide (pH 7.5, 40°C, mutant dodecamer (R217S/R220S/F224S/H248S/I292A)) [Appolaire 2013]
Specific activity in Pyrococcus horikoshii: 1.35 µmol/min/mg (substrate: L-leucyl 4-nitroanilide, pH 8.0, 90°C) [Russo 2004]
Function in Pyrococcus horikoshii: physiological function (dimeric and dodecameric forms may perform different physiological roles) [Appolaire 2013]; metabolism (the enzyme sequentially degrades peptides produced by the proteasome to single amino acids) [Borissenko 2005]
Variants in Pyrococcus horikoshii: R217S/R220S/F224S/H248S/I292A (the mutant is A model to study the oligomerization process) [Appolaire 2013]
Subunits in Pyrococcus horikoshii: dodecamer (12 * 39014, calculated from sequence) [Dura 2005]; dodecamer [Russo 2004]; dimer (PhTET2 assembling is a highly ordered process in which hexamers represent the main intermediate. Peptide degradation assays demonstrate that oligomerization triggers the activity of the TET enzyme. In vivo, the dimeric precursor co-exists together with assembled TET complexes. The dimer is stable under high temperature conditions) [Appolaire 2013]; dodecamer (PhTET2 assembling is a highly ordered process in which hexamers represent the main intermediate. Peptide degradation assays demonstrate that oligomerization triggers the activity of the TET enzyme. In vivo, the dimeric precursor co-exists together with assembled TET complexes) [Appolaire 2013]
Molecular weight in Pyrococcus horikoshii: 475000 Da (tetrahedral dodecameric complex, sedimentation velocity experiments) [Dura 2005]; 78000 Da (gel filtration, dimer) [Appolaire 2013]; 468000 Da (gel filtration dodecamer) [Appolaire 2013]
pH optimum in Pyrococcus horikoshii: 7.5 (substrate: Leu-4-nitroanilide, PIPES buffer) [Dura 2005]; 8 (assay at) [Russo 2004]; 7.5 (assay at) [Appolaire 2013]
pH range in Pyrococcus horikoshii: 6-9 (substrate: Leu-4-nitroanilide, PIPES buffer, strong activity was still detectable at pH 6 and 9) [Dura 2005]
Temperature optimum in Pyrococcus horikoshii: 100 °C [Dura 2005]; 90 °C (assay at) [Russo 2004]; 40 °C (assay at) [Appolaire 2013]
Temperature range in Pyrococcus horikoshii: 70 °C (at temperatures lower than 70 °C, less than 10% of the maximum activity was detected) [Dura 2005]
Thermal stability in Pyrococcus horikoshii: 80 °C (half-life: 10.03 h) [Dura 2005]; 90 °C (half-life: 3.00 h) [Dura 2005]; 95 °C (half-life: 59.4 min) [Dura 2005]; 100 °C (half-life: 24.8 min) [Dura 2005]; 80 °C (1 h, the dimeric enzyme form does not show any sign of structural alteration. The extreme thermal stabilization of the TET particles is not achieved through dodecamerization) [Appolaire 2013]
Crystal structure in Pyrococcus horikoshii: hexagonal crystals of FrvX are obtained after 2 days by the sitting drop vapor diffusion method. The monomer has a typical clan MH fold. The quaternary structure is built by dimers with a length of 100 A that form the edges of the tetrahedron. All 12 active sites are located on the inside of the tetrahedron. Substrate access is granted by pores with a maximal diameter of 10 A, allowing only small peptides and unfolded proteins access to the active site [Russo 2004]; crystal structure of TET from the thermophilic archaeon Pyrococcus horikoshii at 1.6 A resolution in native form and in complex with the inhibitor amastatin [Borissenko 2005]
Cloning in Pyrococcus horikoshii: expression in Escherichia coli [Dura 2005]; the gene encoding FrvX is amplified by PCR from genomic DNA and cloned into a pET-28a vector introducing a N-terminal His6 tag. The protein is expressed in Escherichia coli Rosetta TM (DE3) cells [Russo 2004]; wild-type and mutant enzymes (R217S/R220S/F224S/H248S/I292A) are expressed Escherichia coli strain BL21. Wild-type and mutant (R217S, R220S, F224S, H248S, and I292A) Phtet2 genes are generated from synthetic DNA fragments optimized for codon usage in Escherichia coli and cloned in the overexpression plasmid pET41c. The resulting constructs are transformed in the Escherichia coli strain BL21 (DE3) for the recombinant expression of wild-type and mutated PhTET2 proteins [Appolaire 2013]
Names used in Pyrococcus horikoshii: PH1527 (locus name) [Dura 2005, Appolaire 2013]; PhTET2 [Dura 2005, Appolaire 2013]; tetrahedral aminopeptidase 2 [Dura 2005, Appolaire 2013]; FrvX [Russo 2004]

Protein in Pyrococcus horikoshii OT-3: frvX (O59196) [Dura 2005, Russo 2004, Appolaire 2013, Borissenko 2005]
Substrates and products in Pyrococcus horikoshii OT-3: Ala-Ala 4-nitroanilide + H2O -> Ala-Ala + 4-nitroaniline (2.9% of the activity with Leu-4-nitroanilide) [Dura 2005]; Gln-7-amido-4-methylcoumarin + H2O -> Gln + 7-amino-4-methylcoumarin (2.8% of the activity with Leu-4-nitroanilide) [Dura 2005]; when assayed with short chromogenic peptides, PhTET2 is active as an aminopeptidase, with a clear preference for leucine as the N-terminal amino acid. The enzyme can cleave moderately long polypeptide substrates of various compositions in a fairly unspecific manner. The hydrolytic mechanism is found to be nonprocessive. The enzyme has neither carboxypeptidase nor endoproteolytic activities, and it is devoid of N-terminal deblocking activity [Dura 2005]; Ser-7-amido-4-methylcoumarin + H2O -> Ser + 7-amino-4-methylcoumarin (12.8% of the activity with Leu-4-nitroanilide) [Dura 2005]; Tyr-7-amido-4-methylcoumarin + H2O -> Tyr + 7-amino-4-methylcoumarin (0.9% of the activity with Leu-4-nitroanilide) [Dura 2005]; L-alanyl 4-nitroanilide + H2O -> L-alanine + 4-nitroaniline [Russo 2004]; L-arginyl 4-nitroanilide + H2O -> L-arginine + 4-nitroaniline [Russo 2004]; L-leucyl 4-nitroanilide + H2O -> L-leucine + 4-nitroaniline [Russo 2004, Appolaire 2013]; L-lysyl 4-nitroanilide + H2O -> L-lysine + 4-nitroaniline [Russo 2004]; L-methionyl 4-nitroanilide + H2O -> L-methionine + 4-nitroaniline [Russo 2004]; Met-Lys-bradykinin + H2O -> ? (i.e. MKRPPGFSPFR. The dodecamer is more active than the dimer. Km values of the dimer and the dodecamer are identical. The kcat value of the dimer is significantly lower than the one of the dodecamer. Oligomerization allows the TET2 peptidase to better process long polypeptides) [Appolaire 2013]; the catalytic efficiency of the dimer on a long peptide is lower than the one of the dodecamer. The dodecameric form of PhTET2 is more efficient at processing long peptides than the dimeric form. Under extreme physiological temperatures, free TET2 dimers, which are catalytically active against small peptides, can be accumulated in the Pyrococcus cells as precursors of the TET2 complex [Appolaire 2013]; VDLTGNRLTY + H2O -> ? (the dodecamer is more active than the dimer. Km values of the dimer and the dodecamer are identical. The kcat value of the dimer is significantly lower than the one of the dodecamer. Oligomerization allows the TET2 peptidase to better process long polypeptides) [Appolaire 2013]

References:
[Dura 2005] Dura, M.A.; Receveur-Brechot, V.; Andrieu, J.P.; Ebel, C.; Schoehn, G.; Roussel, A.; Franzetti, B. Characterization of a TET-like aminopeptidase complex from the hyperthermophilic archaeon Pyrococcus horikoshii (2005), Biochemistry, 44, 3477-3486 .
[Russo 2004] Russo, S.; Baumann, U. Crystal structure of a dodecameric tetrahedral-shaped aminopeptidase (2004), J. Biol. Chem., 279, 51275-51281 .
[Appolaire 2013] Appolaire, A.; Rosenbaum, E.; Dura, M.; Colombo, M.; Marty, V.; Savoye, M.; Godfroy, A.; Schoehn, G.; Girard, E.; Gabel, F.; Franzetti, B. Pyrococcus horikoshii TET2 peptidase assembling process and associated functional regulation (2013), J. Biol. Chem., 288, 22542-22554 .
[Borissenko 2005] Borissenko, L.; Groll, M. Crystal structure of TET protease reveals complementary protein degradation pathways in prokaryotes (2005), J. Mol. Biol., 346, 1207-1219 .